PCDHGA10 (Homo sapiens): relations recorded in Comparative Toxicogenomics Database
Gene-to-gene relations here were derived automatically, often by joining two papers through a shared chemical. They need not mean that one gene acts on the other.

PCDHGA10 is affected by CGP 52608 [PMID 28238834]; Licochalcone B [PMID 33647349]; aflatoxin B1 [PMID 27153756]; amosite asbestos [PMID 29626692]; aristolochic acid A [PMID 33212167]; arsenite(3-) [PMID 23974009]; crocidolite asbestos [PMID 29626692]; doxorubicin [PMID 29803840]; ivermectin [PMID 32959892]; sodium arsenite [PMID 34032870]; valproic acid [PMID 29154799].
PCDHGA10 is in a complex with RORA.